A pathway in Bos taurus.

How the pathway is wired (the order is not curated; it follows the arrows of the diagram):
1. NADH leads to NAD + Hydrogen (catalysed by NDUFS7:NDUFA4 (COXFA4):2xNDUFB4:NDUFS5:NDUFB9:NDUFS1:B9 (LOC101906363):NDUFB7:NDUFB2:NDUFB1:NDUFS6:NDUFC1:NDUFV3:NDUFB8:NDUFA8:NDUFAB1:NDUFA5:NDUFB6:NDUFA10:NDUFA9:B14.5a:NDUFC2:NDUFS4:MT-ND4L:NDUFA4L2 (COXFA4L2):NDUFB10:GZMB:NDUFS3:NDUFV2:ND5:MT-ND3:NDUFA2:NDUFS2:NDUFS8:NDUFB5:ND1:NDUFA6:MT-ND6:NDUFA11:NDUFV1:MT-ND4:ND2 complex)
2. ADP + Hydrogen leads to ATP (catalysed by ATP5D (ATP5F1D):ATP5G3 (ATP5MC3):2xATP5G1 (ATP5MC1):2xATP6:ATP5O (ATP5PO):ATP5F1 (ATP5PB):ATP5L:MT-ATP8:ATP5G2 (ATP5MC2):ATP5H (ATP5PD):ATP6AP1:ATP5E:ATP5I (LOC132345191):ATP5B (ATP5F1B):ATP5S (DMAC2L):ATP5J (ATP5PF):ATP6AP2:ATP5J2 (ATP5MF):ATP5A1 (ATP5F1A) complex)

Members (59): NDUFS7, ATP5F1D, ATP5MC3, COXFA4, NDUFB4, NDUFS5, NDUFB9, NDUFS1, LOC101906363, ATP5MC1, NDUFB7, NDUFB2, NDUFB1, ATP6, NDUFS6, NDUFC1, NDUFV3, NDUFB8, NDUFA8, NDUFAB1, NDUFA5, NDUFB6, NDUFA10, NDUFA9, ATP5PO, ATP5PB, NDUFC2, ATP5L, NDUFS4, ND4L, COXFA4L2, ATP5MC2, NDUFB10, GZMB, ATP5PD, NDUFS3, NDUFV2, ND5, ND3, NDUFA2, NDUFS2, NDUFS8, ATP6AP1, NDUFB5, ATP5E, LOC132345191, ATP5F1B, ND1, DMAC2L, ATP5PF, ATP6AP2, ATP5MF, NDUFA6, ND6, NDUFA11, ATP5F1A, NDUFV1, ND4, ND2

Compounds: NAD (HMDB0000902), NADH (HMDB0001487), ADP (HMDB0001341), ATP (HMDB0000538), Hydrogen (HMDB0001362)

Pathway name: Oxidative phosphorylation
Bos taurus pathway, WikiPathways WP994
This pathway was inferred from Homo sapiens pathway WP623 with a 96.0% conversion rate.
Classified as: oxidative phosphorylation pathway

Diagram labels: Nicotinamide nucleotide transhydrogenase; ATP synthase
Literature for components:
- ADP: PMID 15869601
- ATP: PMID 15490415
References:
- Mitchell P et al. (1967) Chemiosmotic hypothesis of oxidative phosphorylation. Nature. PMID 4291593
- Tager JM et al. (1966) Chemi-osmotic theory of oxidative phosphorylation. Nature. PMID 4381909
- Dimroth P et al. (2000) Crucial role of the membrane potential for ATP synthesis by F(1)F(o) ATP synthases. J Exp Biol. PMID 10600673
- Schultz BE et al. (2001) Structures and proton-pumping strategies of mitochondrial respiratory enzymes. Annu Rev Biophys Biomol Struct. PMID 11340051
- Rich PR (2003) The molecular machinery of Keilin's respiratory chain. Biochem Soc Trans. PMID 14641005
- Porter RK et al. (1995) Mitochondrial proton conductance and H+/O ratio are independent of electron transport rate in isolated hepatocytes. Biochem J. PMID 7654171
- Mathews FS (1985) The structure, function and evolution of cytochromes. Prog Biophys Mol Biol. PMID 3881803
- Crane FL (2001) Biochemical functions of coenzyme Q10. J Am Coll Nutr. PMID 11771674
- Mitchell P (1979) Keilin's respiratory chain concept and its chemiosmotic consequences. Science. PMID 388618
- Quinton TM et al. (2005) Lipid rafts are required in Galpha(i) signaling downstream of the P2Y12 receptor during ADP-mediated platelet activation. J Thromb Haemost. PMID 15869601
- Rutkowski B et al. (2004) Disturbances of purine nucleotide metabolism in uremia. Semin Nephrol. PMID 15490415